Pathway figure: Genetic Polymorphisms in microRNA Genes Targeting PI3K/Akt Signal Pathway Modulate Cervical Cancer Susceptibility in a Chinese Population
Paper: Genetic Polymorphisms in microRNA Genes Targeting PI3K/Akt Signal Pathway Modulate Cervical Cancer Susceptibility in a Chinese Population. Kerong Chen, et al. Front Genet. 2022;13:856505. PMC9047912, F1
Automatic matches of the figure's words to Homo sapiens gene names (unchecked): TRAF6, IKBKG, CRK, CBL, CRKL, BCL2

Caption: Nine miRNAs involving in PI3K/Akt signalling pathway.
